Nicardipine
Canis lupus familiaris, Comparative Toxicogenomics Database, MeSH D009529

Effects on cell and tissue processes:
- Nicardipine inhibits the reaction [[Calcium Chloride co-treated with Sodium Chloride] results in increased regulation of blood pressure], in Cardiovascular System (PMID 1665068)
- Nicardipine results in decreased regulation of blood pressure, in Blood Vessels (PMID 3500100, 8323415)
- Nicardipine results in decreased regulation of heart rate, in Blood Vessels (PMID 3500100)
- Nicardipine results in increased regulation of heart rate, in Heart (PMID 3500100)
- Nicardipine results in decreased vasoconstriction, in Lung, Blood Vessels (PMID 3132192)
